Data on one enzyme class from the literature (BRENDA)
Natural substrates and products in Escherichia coli: protoporphyrin IX + ascorbate + O2 -> hematinic acid + a tripyrrole + Fe3+ (cosubstrate is hydrogen peroxide that is formed in solution in the presence of ascorbate and O2) [Ouellet 2016]
Substrates and products in Escherichia coli: enzyme binds and degrades heme in a reaction that releases carbon monoxide. Initial intermediates of the reaction of ChuS with hydrogen peroxide, i.e. a ferrous keto pi neutral radical and ferric verdoheme, are in common with heme oxygenases, while a further reaction step, involving the cleavage of the porphyrin ring at adjacent meso-carbons, results in the release of hematinic acid, a tripyrrole product and non-heme iron in the ferric oxidation state [Ouellet 2016]
Cofactors in Escherichia coli: heme (spectrum shows bands at 409, 549, and 586 nm) [Ouellet 2016]
Function in Escherichia coli: physiological function (coculture of ChuS-overexpressing Escherichia coli with bone marrow derived macrophages results in decreased IL-12 p40 and increased IL-10 secretion compared to wild-type or ChuS-deficient Escherichia coli. Mice infected with ChuS-overexpressing Escherichia coli have increased levels of hepatic carbon monoxide and decreased serum IL-12 p40) [Maharshak 2015]
Expression in Escherichia coli: up-regulated (incubation of strain NC101 with an iron chelator results in more than 300fold increase in ChuS mRNA expression) [Maharshak 2015]

Enzyme: EC 1.14.14.B10: heme oxygenase (hematinic acid-producing).
Synonyms: ChuS
Protein in Escherichia coli: ECs_4379 (Q8X5N8) [Ouellet 2016]; studied in [Maharshak 2015]
Names used in Escherichia coli: ChuS [Ouellet 2016, Maharshak 2015]
Protein in Escherichia coli NC101: studied in [Maharshak 2015]

References:
[Ouellet 2016] Ouellet, Y.H.; Ndiaye, C.T.; Gagne, S.M.; Sebilo, A.; Suits, M.D.; Jubinville, E.; Jia, Z.; Ivancich, A.; Couture, M. An alternative reaction for heme degradation catalyzed by the Escherichia coli O157 H7 ChuS protein Release of hematinic acid, tripyrrole and Fe(III) (2016), J. Inorg. Biochem., 154, 103-113 .
[Maharshak 2015] Maharshak, N.; Ryu, H.S.; Fan, T.J.; Onyiah, J.C.; Schulz, S.; Otterbein, S.L.; Wong, R.; Hansen, J.J.; Otterbein, L.E.; Carroll, I.M.; Plevy, S.E. Escherichia coli heme oxygenase modulates host innate immune responses (2015), Microbiol. Immunol., 59, 452-465 .